Akt
Signalling relations curated in SPIKE. Organism: Homo sapiens.
Akt serine-threonine protein kinases

- Family with members: AKT1, AKT2, AKT3
- Upstream: PDPK1 activates (+) Akt by phosphorylation [Chung 2006, PMID 17053865] [Dunn 2005, PMID 15746962]
- Upstream: PI3K - p85 activates (+) Akt, acting on AKT3. Exchange of kegg_pik3r1
Focal adhesion 
map=map04510
- Upstream: TRAF6 activates (+) Akt by ubiquitination, acting on AKT3 [Yang 2009, PMID 19713527]
- Upstream: mTORC2 activates (+) Akt by phosphorylation, acting on AKT3 [Yang 2007, PMID 17680028]
- Upstream: PIK3CA activates (+) Akt [Chung 2006, PMID 17053865] [Downward 1998, PMID 9561851] [Osaki 2004, PMID 15505410]
- Upstream: HSPB2 activates (+) Akt by physical interaction, acting on AKT3 [Lanneau 2008, PMID 18266962]
- Upstream: HSPB1 activates (+) Akt by physical interaction, acting on AKT3 [Lanneau 2008, PMID 18266962]
- Upstream: HSP90 activates (+) Akt by physical interaction, acting on AKT3 [Lanneau 2008, PMID 18266962]
- Upstream: PP1 inhibits (-) Akt by dephosphorylation, acting on AKT3 [Fan 2008, PMID 18948619]
- Upstream: HSPB6 activates (+) Akt by physical interaction, acting on AKT3 [Fan 2008, PMID 18948619]
- Downstream: Akt activates (+) MAP3K8 by phosphorylation [Kane 2002, PMID 12138205]
- Downstream: Akt inhibits (-) MAP3K1 by phosphorylation [Bild 2002, PMID 12242663]
- Downstream: Akt inhibits (-) RAF by phosphorylation [To 2005, PMID 16123588]
- Downstream: Akt inhibits (-) TSC1-TSC2 by phosphorylation, acting on TSC2 [Inoki 2002, PMID 12172553]
- Downstream: Akt inhibits (-) MAP3K11 [Park 2002, PMID 11707464]
- Downstream: Akt inhibits (-) BAD by phosphorylation [Fan 2008, PMID 18948619]